A human disease entry

## Pathogens
Enterococcus faecalis
Enterococcus faecium
Enterococcus gallinarum

## Drugs
Linezolid

This disease is Vancomycin-resistant enterococci infection.
KEGG disease H00340
Category: Bacterial infectious disease

Enterococci are gram-positive, facultative bacteria with low intrinsic virulence that constitute the normal colonizing flora of the human gastrointestinal tract. Vancomycin-resistant enterococci (VRE) are among the most common antimicrobial-resistant pathogens globally, causing bacteremia with or without endocarditis, and intra-abdominal, wound, and genitourinary infection in immunocompromised patients. The mortality rate is high.

## Classification
Human diseases in ICD-11 classification > 21 Symptoms, signs or clinical findings, not elsewhere classified > General symptoms, signs or clinical findings > Finding of microorganism resistant to antimicrobial drugs > MG51  Finding of gram positive bacteria resistant to antimicrobial drugs
Genome-based classification of infectious diseases > Bacterial infections > Infections caused by Gram-positive bacteria
Infectious diseases by law in Japan [br08406.html]

## Cross-references
ICD-11: MG51.20

## References
Linden PK. Treatment options for vancomycin-resistant enterococcal infections. Drugs 62:425-41 (2002) doi:10.2165/00003495-200262030-00002
